Ortholog: sugar-phosphatase
KEGG ortholog K07757
Symbol: ybiV
EC: 3.1.3.23

Reactions catalysed:
- Sugar phosphate + H2O <=> Sugar + Orthophosphate (R00804)

Functional classification:
- KEGG Orthology (KO) > Not Included in Pathway or Brite > Unclassified: metabolism > Enzymes with EC numbers
- Enzymes > 3. Hydrolases > 3.1  Acting on ester bonds > 3.1.3  Phosphoric-monoester hydrolases > 3.1.3.23  sugar-phosphatase

Genes in model organisms:
- Escherichia coli K-12 MG1655: ybiV

Cross-references:
- COG: COG0561
- GO: 0050308

References:
- Roberts A et al. YbiV from Escherichia coli K12 is a HAD phosphatase. Proteins 58:790-801 (2005) doi:10.1002/prot.20267
